Pathway figure: Pathways leading to actin polymerization in the myogenic response
Paper: The role of actin filament dynamics in the myogenic response of cerebral resistance arteries. Michael P Walsh, et al. J Cereb Blood Flow Metab. 2013 Jan;33(1):1-12. PMC3597360, Figure 4
Text mining of the figure suggests these Homo sapiens genes: VASP, RHOA, CDC42, SRC

Caption: Potential pathways leading to actin polymerization in the myogenic response. Several signal transduction pathways have been implicated in the regulation of actin polymerization, based largely on studies of agonist stimulation of airway and vascular smooth muscles, but the possibility that one or more of them may have a role in the myogenic response deserves investigation. An early event after stimulation is the recruitment to the plasma membrane of a trimeric complex composed of integrin-linked kinase (ILK), PINCH (particularly interesting new cysteine-histidine-rich protein), and α-parvin. A variety of tyrosine kinases are capable of phosphorylating paxillin, leading to the sequential activation of N-WASP (neuronal Wiskott-Aldrich syndrome protein) and the actin-related protein (Arp)2/3 complex, which activates actin polymerization. N-WASP can also be activated via p130 CAS (Crk-associated substrate) and the adapter protein, CrkII. In addition, the actin-binding protein profilin lies downstream of CAS and induces actin polymerization. In addition to their role in Ca2+ sensitization via myosin light chain phosphatase (MLCP) inhibition, RhoA and Rho-associated kinase (ROCK) may be involved in regulation of actin polymerization through the actin capping and severing protein cofilin. Lin 11, Isl-1, Mec-3 kinase (LIMK) is a substrate of ROCK which, when phosphorylated within its activation loop, phosphorylates cofilin at Ser-3. Phosphocofilin (pCofilin) loses the ability to cap and sever actin filaments, so activation of this pathway would stabilize preformed actin filaments in the subplasmalemmal domain. HSP27 is an actin capping protein that inhibits actin polymerization. This effect is alleviated by phosphorylation (pHSP27) by MK2, which lies downstream of p38 MAPK (mitogen-activated protein kinase) and the small GTPase-activated PAK (p21-activated protein kinase). Protein kinase C (PKC), activated by diacylglycerol (DAG), phosphorylates the same sites in HSP27 as does MK2. The vasodilator-stimulated phosphoprotein (VASP) is a PKA and PKG substrate, with phosphorylation (pVASP) preventing its interaction with actin and the profilin–actin complex. Dephosphorylation favors binding of VASP to G-actin and profilin–actin, which enhance actin polymerization. While the role of VASP has not been studied in relation to the myogenic response, the possibility that increased wall tension leads to dephosphorylation of VASP deserves attention.
